Reaction: NADH + H+ + Stizolobate <-> NAD+ + 4-(L-alanin-3-yl)-2-hydroxy-cis,cis-muconate 6-semialdehyde (SABIO-RK)